gossypetin metabolism

Organisms with evidence: Glebionis segetum, Lotus corniculatus
Source: PlantCyc 17.0

Steps:
1. quercetin + NADPH + dioxygen + H+ => gossypetin + NADP+ + H2O (EC 1.14.99; RXN-15522)
   enzyme: quercetin 8-O-hydroxylase [Glebionis segetum], gene not recorded (protein flavonoid 8-O-hydroxylase); inhibited by p-hydroxymercuribenzoate, ketoconazole, tetcyclacis; evidence: PMID 16678869. Note: The enzymatic activity of a flavonoid 8-O-hydroxylase was identified in the microsomal fraction of petals from Chrysanthemum segetum. The enzyme preferred quercetin but also accepted with high specificity luteolin whereas other flavonoids such as flavones, dihydroflavonols and glucosylated flavonols were not hydroxylated at the C-8 position. The catalytic formation of gossypetin and 8-hydroxy-luteolin was highest in closed and just opening buds but still remained high in open flowers. Although the enzyme was microsomal and worked best with NADPH and oxygen it appears not to be one of the typical Cytochrome P450 dependent monooxygenases as the reversion of blue light after CO inhibition was insufficient and Cytochrome P450 reductase specific antibodies did not inhibit the enzyme. The addition of FAD improved the performance of the enzyme considerably and appears to be a required cofactor.
2. S-adenosyl-L-methionine + gossypetin => H+ + S-adenosyl-L-homocysteine + 3,3',4',5,7-pentahydroxy-8-methoxyflavone (EC 2.1.1.88; 2.1.1.88-RXN)
   enzyme: gossypetin 8-O-methyltransferase [Mesembryanthemum crystallinum], encoded by G-27147; activated by Ca2+, Mg2+, Co2+, Zn2+; inhibited by Cu2+; evidence: PMID 12941960, 18342334. Note: The cDNA encoding for a cation (Mg2+) dependent phenylpropanoid and flavonoid O-methyltransferase (PFOMT) was identified by screening a cDNA library generated from irradiated leaves of Mesembryanthemum crystallinum using the caffeoyl-CoA OMT (CCoAOMT) from Stellaria longipes as probe. The gene was recombinant expressed in E. coli, partially purified and catalytic properties of the enzyme determined. Both partially purified native PFOMT and partially purified heterologous PFOMT were functional characterized and confirmed the promiscuous nature of the enzyme(s) with regard to substrate specificity which distinguishes PFOMT from the other members of the more substrate specific class I OMT's. It could be demonstrated that the recombinant PFOMT catalyzed single as well as dual O-methylation(s) with alternating regio-specificity in dependence on the substrates. However, PFOMT catalyzed O-methylation was restricted to the meta-position of aromatic vicinal dihydroxy groups. PFOMT catalyzed the single O-methylation of the flavonoid quercetin to yield isorhamnetin as well as the phenylpropanoids trans-caffeate, 1-O-caffeoyl-β-D-glucose and caffeoyl-CoA to form ferulate, 1-O-feruloyl-β-D-glucose and feruloyl-CoA, respectively. Especially the O-methylation of 1-O-caffeoyl-β-D-glucose is very unique and had not yet been reported. Furthermore, PFOMT catalyzed dual sequential O-methylations of the flavonoids quercetagetin, myricetin and gossypetin generating quercetagetin 3',6-dimethyl ether, syringetin and gossypetin 3',8-dimethyl ether via corresponding monomethylated intermediates which is also a unique feature of the PFOMT compared to other class I OMT's. The PFOMT has been suggested to form a subclade within the class I OMT's based on its broad substrate acceptance and phylogenetic analysis. Using site-directed mutagenesis, in silico docking experiments and crystalized PFOMT the reason behind the broad substrate range catalyzed by the dimeric PFOMT was found to lay in the structure of the N-terminus and a variable loop near the C-terminus. Only small changes in these two regions transformed the broad substrate specificity of the PFOMT into the narrow substrate specificity of a CCoAOMT.
   enzyme: gossypetin 8-O-methyltransferase [Lotus corniculatus], gene not recorded (protein 8-hydroxyflavonol 8-O-methyltransferase); activated by Mg2+, magnesium dichloride; inhibited by EDTA; evidence: PMID 4076180. Note: The enzymatic activity of an 8-hydroxyflavonol 8-O-methyltransferase was identified in flower buds of Lotus corniculatus. The best substrate for the enzyme was gossypetin (100%) but 8-hydroxykaempferol (65%) was likewise accepted by the strict position-specific flavonol-O-methyltransferase. The enzyme was purified to homogeneity and characterized in vitro with regard to catalytic properties and conditions. The formed 3,3',4',5,7-pentahydroxy-8-methoxyflavone and 8-methoxykaempferol were also found as natural pigments in the tissues of Lotus. The reaction modus based on product inhibition pattern was determined as steady-state, ordered bi-bi mechanism where gossypetin was bound before S-adenosyl-L-methionine and 3,3',4',5,7-pentahydroxy-8-methoxyflavone released together with S-adenosyl-L-homocysteine.
3. gossypetin + UDP-α-D-glucose => gossypetin 7-O-glucoside + UDP + H+ (EC 2.4.1.237; RXN-15523)
   enzyme: gossypetin 7-O-glucosyltransferase [Glebionis segetum], gene not recorded (protein flavonol 7-O-glucosyltransferase); activated by potassium cyanide, Ca2+, Mg2+; inhibited by Fe2+, Hg2+, Co2+, p-hydroxymercuribenzoate, Cu2+, N-methylmaleimide; evidence: PMID 9167271. Note: The enzymatic activity of a flavonol 7-O-glucosyltransferase was identified in opening buds of Chrysanthemum segetum. The best substrate for the enzyme was gossypetin but also quercetin was glucosylated with comparable efficiency at the 7-position of the A-ring. Besides those substrates only luteolin and kaempferol were also accepted and all the 7-O-glucosides of the substrates mentioned above are naturally present in petals of Chrysanthemum. The formed gossypetin 7-O-glucoside was the main pigment for the yellow coloration of Chrysanthemum petals and the respective organs the best source for the corresponding flavonol 7-O-glucosyltransferase.
   follows step 1

Genes (1): G-27147

Identifier: PWY-7495
Pathway class: Flavonol Biosynthesis
Linked pathways: quercetin -> flavonol biosynthesis
Expected taxonomic range: Magnoliopsida
References: PMID 5050486, 16678869, 4076180, 9167271

Summary:
The yellow color of flavonols is caused by 6- and/or 8-hydroxylation at the aromatic A-ring of the core flavonoid skeleton and reported to be of physiological importance as honey guides in reproductive flower biology (discussed in eupatolitin 3-O-glucoside biosynthesis) [PMID 5050486]. The 8-hydroxy and 8-methoxy derivatives of quercetin, i.e. gossypetin and 3,3',4',5,7-pentahydroxy-8-methoxyflavone (corniculatusin), respectively are not uncommon and have been found in plant families such as Asteraceae, Fabaceae and Ericaceae and Papaveraceae for which they are considered taxonomic markers. The 7-glucosylated quercetin, i.e. gossypetin 7-O-glucoside has been studied with focus on its contribution to the evolution of honey guides in Chrysanthemum segetum, whereas 8-hydroxy and 8-methoxy substituted quercetin have been especially researched with respect to their involvement in the ontogeny of flowers in Lotus corniculatus. The latter is an intriguing example about specific tissue distribution of flavonols which accumulate as aglycones, for instance quercetin, kaempferol and isorhamnetin in the leaves whereas the corresponding 8-methoxy derivatives are present in flower petals of Lotus corniculatus. The respective 8-hydroxylation and 8-methoxylation of quercetin towards 3,3',4',5,7-pentahydroxy-8-methoxyflavone via gossypetin is catalyzed by region-specific hydroxylases and O-methyltransferases. The flavonoid 8-O-hydroxylase catalyzing the formation of 8-hydroxylated flavonols has been characterized as a novel NADPH/FAD dependent hydroxylase which does not completely match all the properties of typical Cytochrome P450 dependent monooxygenases. The 8-hydroxylase accepts only quercetin and luteolin (see luteolin + NADPH + oxygen + H+ = 8-hydroxy-luteolin + NADP+ + H2O) forming the corresponding gossypetin and 8-hydroxy-luteolin, respectively [PMID 16678869]. The following 8-methoxylation has been observed in Lotus corniculatus where the position-specific O-methyltransferase accepts only gossypetin and 8-hydroxykaempferol (see 8-hydroxykaempferol + S-adenosyl-L-methionine → 8-methoxykaempferol + S-adenosyl-L-homocysteine + H+) to yield 3,3',4',5,7-pentahydroxy-8-methoxyflavone (corniculatusin) and 8-methoxykaempferol accordingly [PMID 4076180]. Gossypetin is also the branchpoint towards its 7-glucoside formed in the pathway. The gossypetin 7-O-glucosyltransferase has been characterized in petals of Chrysanthemum segetum where the formed gossypetin 7-O-glucoside confers and intensifies the yellow color of the petals. Gossypetin 7-O-glucoside is restricted to areas of yellow coloration and can be found in certain Chrysanthemum species only in the yellow stripes of the inner petals [PMID 9167271].
